a 2-acyl-1-Z-alk-1-enyl-sn-glycerol 3-phosphoate (cpd43619) in ModelSEED biochemistry

formula C6H7O7PR2, charge -2; SMILES */C=C/OC[C@H](COP(=O)([O-])[O-])OC(*)=O

Synonyms: a (Z) 2-acyl1-alkenyl-sn-glycerol 3-phosphoate

MetaCyc 1-Alkenyl-2-Acyl-Glycerol-3P

Formed in:
- H2O + an N-(arachidonoyl)ethanolamine plasmalogen <=> H+ + Anandamide + a 2-acyl-1-Z-alk-1-enyl-sn-glycerol 3-phosphoate (rxn59186)
- H2O + an N-(acyl)ethanolamine plasmalogen <=> H+ + N-Acylethanolamines + a 2-acyl-1-Z-alk-1-enyl-sn-glycerol 3-phosphoate (rxn59542)